OTUD3: pathway-derived functional interactions
Reactome functional interaction network. Organism: Homo sapiens.

- OTUD3 acts on [catalysis] PTEN.